# entC, isochorismate synthase 1 (Escherichia coli K-12)

Lipid-related gene in the LIPID MAPS Proteome Database (LMP007620). Gene ID 945511. UniProt P0AEJ2.

Synonyms: ECK0586; JW0585; fepF
Summary: There are two isochorismate synthase enzymes present in Escherichia coli, encoded by entC and menF. [More information is available at EcoCyc: EG10261].
Catalytic Activity: Chorismate = isochorismate.
Induction: By iron starvation.
Pathway: Siderophore biosynthesis; enterobactin biosynthesis.
Similarity: Belongs to the isochorismate synthase family. {ECO:0000305}.
Subunit: Monomer.
KEGG pathways: Biosynthesis of secondary metabolites; Biosynthesis of siderophore group nonribosomal peptides; Metabolic pathways; Ubiquinone and other terpenoid-quinone biosynthesis
BioCyc pathways: 2,3-dihydroxybenzoate biosynthesis; enterobactin biosynthesis; superpathway of chorismate metabolism; vibriobactin biosynthesis
GO function: isochorismate synthase activity (IDA)
GO process: enterobactin biosynthetic process (IMP)
Domains: ADC synthase; Chorismate-utilising enzyme, C-terminal; Isochorismate synthase